Organism: Parvibaculum lavamentivorans (strain DS-1 / DSM 13023 / NCIMB 13966)

Sub-pathway: L-arginine from L-ornithine and carbamoyl phosphate
Step 2 of 3: Argininosuccinate synthase, gene argG (Plav_1377), UniProt A7HSW4, EC 6.3.4.5
  L-citrulline + L-aspartate + ATP = 2-(N(omega)-L-arginino)succinate + AMP + diphosphate + H(+) [RHEA:10932]
  Location: Cytoplasm
  Evidence for the pathway: by sequence model
Step 3 of 3: Argininosuccinate lyase, gene argH (Plav_1602), UniProt A7HTI8, EC 4.3.2.1
  2-(N(omega)-L-arginino)succinate = fumarate + L-arginine [RHEA:24020]
  Location: Cytoplasm
  Evidence for the pathway: by sequence model

Sub-pathway: N(2)-acetyl-L-ornithine from L-glutamate
Step 2 of 4: Acetylglutamate kinase, gene argB (Plav_0297), UniProt A7HPT7, EC 2.7.2.8
  N-acetyl-L-glutamate + ATP = N-acetyl-L-glutamyl 5-phosphate + ADP [RHEA:14629]
  Location: Cytoplasm
  Function: Catalyzes the ATP-dependent phosphorylation of N-acetyl-L-glutamate.
  Evidence for the pathway: by sequence model

Pathway: L-arginine biosynthesis (amino-acid biosynthesis) in Parvibaculum lavamentivorans (strain DS-1 / DSM 13023 / NCIMB 13966).
